MNXR133132: lignin peroxidase

Reaction: syringate (MNXM12975) + H2O2 (MNXM732620) = Acceptor (MNXM8975) + 2 H2O (WATER)
Not balanced or not checked.
Compounds:
- syringate (MNXM12975; chebi:132111), C9H9O5, charge -1, SMILES COC1=CC(C(=O)[O-])=CC(OC)=C1O
- H2O2 (MNXM732620; chebi:16240), H2O2, charge 0, SMILES [H]OO[H]
- Acceptor (MNXM8975; keggC:C00028)
- H2O (WATER; mnx:WATER), H2O, charge 0, SMILES [H]O[H]
EC numbers: 1.11.1.14 (lignin peroxidase)

The same reaction in each source database:
- SABIO-RK 7022: H2O2 + Syringic acid = 2 H2O + Oxidized donor
